EC 3.4.24.11: neprilysin (BRENDA) (part 3 of 9)
Reaction: preferential cleavage of polypeptides between hydrophobic residues, particularly with Phe or Tyr at P1'

Substrates and products (continued):
- dynorphin A-13 + H2O -> ?; Lactococcus lactis [Lian 1996]
- dynorphin A-17 + H2O -> ?; Lactococcus lactis [Lian 1996]
- dynorphin A-6 + H2O -> ?; Lactococcus lactis [Lian 1996]
- dynorphin A-8 + H2O -> ?; Lactococcus lactis [Lian 1996]
- dynorphin A-9 + H2O -> ?; Lactococcus lactis [Lian 1996]
- dynorphin(1-9) + H2O -> ?; Sus scrofa [Kenny 1985, Turner 1985]
- endothelin-1 + H2O -> ?; Homo sapiens [Webster 2014]
- enkephalin + H2O -> ?; Lactococcus lactis [Lian 1996]
- enkephalin + H2O -> ? (hydrolysis at Gly3-Phe4); Homo sapiens, Rattus norvegicus, Oryctolagus cuniculus [Erdös 1989, Malfroy 1982]
- exendin-4 + H2O -> ? (poor substrate); Homo sapiens [Hupe-Sodmann 1995]
- fibrinogen + H2O -> fibrin + ? (fibrinogen from human and rat blood plasma, inactivation); Homo sapiens [Burrell 2016]
- FMRF amide + H2O -> ?; Homo sapiens, Rattus norvegicus, Oryctolagus cuniculus [Erdös 1989]
- gamma-endorphin + H2O -> ?; Homo sapiens, Rattus norvegicus, Oryctolagus cuniculus [Erdös 1989, Webster 2014]
- gastri-releasing peptide + H2O -> ?; Homo sapiens [Webster 2014]
- gastric inhibitor peptide + H2O -> ? (poor substrate); Homo sapiens [Hupe-Sodmann 1995]
- gastrin + H2O -> ?; Homo sapiens, Rattus norvegicus, Oryctolagus cuniculus [Erdös 1989]
- gastrin G-17 + H2O -> ?; Homo sapiens [Erdös 1989]
- gastrin G-17 + H2O -> ? (cleavage at four sites, Trp4-Leu5, Ala11-Tyr12, Gly13-Trp14 and Asp16-Phe17); Homo sapiens [Pauwels 1989]
- gastrin G-17 + H2O -> ? (sulfated and unsulfated gastrin, cleavage is faster with the sulfated peptide); Homo sapiens [Pauwels 1989]
- gastrin releasing peptide-10 + H2O -> ?; Homo sapiens, Rattus norvegicus, Oryctolagus cuniculus [Erdös 1989]
- GLP-1 + H2O -> ?; Homo sapiens [Webster 2014]
- GLP-1(7-36)amide + H2O -> ? (insulinotropic peptide hormone); Homo sapiens [Hupe-Sodmann 1995]
- Glucagon + H2O -> ?; Homo sapiens, Sus scrofa [Hupe-Sodmann 1995, Trebbien 2004, Webster 2014]
- glutaryl-Ala-Ala-Phe-2-naphthylamide + H2O -> glutaryl-Ala-Ala + Phe-2-naphthylamide; Bos taurus [Orlowski 1981]
- glutaryl-Ala-Ala-Phe-4-methoxy-2-naphthylamide + H2O -> glutaryl-Ala-Ala + Phe-4-methoxy-2-naphthylamide; Bos taurus, Homo sapiens, Rattus norvegicus, Mus musculus [Orlowski 1981, Park 2013, Morisaki 2013, Chin-Chan 2015]
- glutaryl-Ala-Ala-Phe-4-methoxy-2-naphthylamine + H2O -> ?; Rattus norvegicus [Jackson 1986]
- glutaryl-Gly-Gly-Phe-2-naphthylamide + H2O -> glutaryl-Gly-Gly + Phe-2-naphthylamide; Sus scrofa [Fulcher 1983]
- glutaryl-Gly-Gly-Phe-2-naphthylamide + H2O -> glutaryl-Gly-Gly-Phe + 2-naphthylamine; Rattus norvegicus [de Gortari 2007]
- Gly-Trp-Gly + H2O -> ?; Rattus norvegicus [Malfroy 1987a]
- haemoglobin + H2O -> ?; Mus musculus [Beynon 1981]
- hippuryl-Arg-Arg-Ala-2-naphthylamide + H2O -> hippuryl-Arg-Arg + Ala-2-naphthylamide; Rattus norvegicus [Malfroy 1982]
- hippuryl-Arg-Arg-Leu-2-naphthylamide + H2O -> hippuryl-Arg-Arg + Leu-2-naphthylamide; Rattus norvegicus, Bos taurus [Malfroy 1982, Orlowski 1981]
- His-Lys-Thr-Asp-Ser-Phe-Val-Gly-Leu-Met-NH2 + H2O -> His-Lys-Thr-Asp-Ser + Phe-Val-Gly + Leu-Met-NH2; Homo sapiens, Rattus norvegicus, Sus scrofa, Oryctolagus cuniculus [Erdös 1989]
- His-Lys-Thr-Asp-Ser-Phe-Val-Gly-Leu-Met-NH2 + H2O -> His-Lys-Thr-Asp-Ser + Phe-Val-Gly + Leu-Met-NH2 (i.e. neurokinin A, hydrolysis at two sites: Ser5-Phe6 and Gly8-Leu9); Sus scrofa [Hooper 1985]
- insulin B chain + H2O -> ?; Homo sapiens, Rattus norvegicus, Oryctolagus cuniculus [Erdös 1989]
- insulin B chain + H2O -> ? (multiple cleavage sites, product analysis and cleavage sites preferences of wild-type and mutant neprilysins, cleavage sites, overview); Homo sapiens [Sexton 2012]
- interleukin 1beta + H2O -> ?; Homo sapiens, Rattus norvegicus, Oryctolagus cuniculus [Erdös 1989]
- Leu-2-naphthylamide + H2O -> ?; Mus musculus [Beynon 1981]
- Leu-enkephalin + H2O -> ?; Lactococcus lactis [Lian 1996]
- Leu5-enkephalin + H2O -> ?; Sus scrofa, Homo sapiens, Rattus norvegicus, Bos taurus, Oryctolagus cuniculus [Kenny 1985, Turner 1985, Welches 1993, Skidgel 2004]
- Leu5-enkephalin-Arg6 + H2O -> ?; Sus scrofa [Kenny 1985, Turner 1985, Matsas 1984a]
- Leu5-enkephalinamide + H2O -> ?; Sus scrofa, Lactococcus lactis [Kenny 1985, Turner 1985, Lian 1996]
- Luliberin + H2O -> ? (poor substrate); Sus scrofa [Matsas 1984a]
- Luteinizing hormone-releasing hormone + H2O -> ?; Rattus norvegicus, Homo sapiens, Sus scrofa, Oryctolagus cuniculus [Stephenson 1988, Erdös 1989, Welches 1993]
- Mca-Arg-Pro-Pro-Gly-Phe-Ser-Ala-Phe-Lys-(Dnp)-OH + H2O -> ?; Homo sapiens, Mus musculus [Becker 2018]
- Mca-RPPGFSAFK-(Dnp) + H2O -> ?; Homo sapiens [Moss 2018]
- Met-enkephalin + H2O -> ?; Lactococcus lactis [Lian 1996]
- Met-enkephalin amide + H2O -> ?; Lactococcus lactis [Lian 1996]
- Met-enkephalin-Arg6-Gly7-Leu + H2O -> ?; Homo sapiens, Rattus norvegicus, Oryctolagus cuniculus [Erdös 1989]
- Met-Leu-Phe + H2O -> ? (chemotactic peptide); Homo sapiens, Rattus norvegicus, Oryctolagus cuniculus [Erdös 1989]
- Met5-enkephalin-Arg6 + H2O -> ?; Sus scrofa [Turner 1985, Matsas 1984a]
- Met5-enkephalin-Arg6-Phe7 + H2O -> ?; Homo sapiens, Rattus norvegicus, Sus scrofa, Oryctolagus cuniculus [Erdös 1989, Kenny 1985, Turner 1985, Matsas 1984a]
- N-(4-carboxy-1-oxobutyl)-L-alanyl-L-alanyl-N-(4-methoxy-2-naphthalenyl)-L-phenylalaninamide + H2O -> N-(4-carboxy-1-oxobutyl)-L-alanyl-L-alanyl-L-phenylalanine + 4-methoxy-2-naphthylamine; Homo sapiens [Sexton 2012]
- N-acetyl-Gly-Trp-Gly + H2O -> N-acetyl-Gly + Trp-Gly; Rattus norvegicus [Malfroy 1987a]
- N-benzyloxycarbonyl-Gly-Gly-Leu 2-naphthylamide + H2O -> N-benzyloxycarbonyl-Gly-Gly + L-leucine 2-naphthylamide; Bos taurus [Orlowski 1981]
- N-benzyoxycarbonyl-Gly-Gly-Leu 2-naphthylamide + H2O -> ?; Bos taurus [Orlowski 1981]
- N-benzyoxycarbonyl-Gly-Gly-Leu-2-naphthylamide + H2O -> N-benzyoxycarbonyl-Gly-Gly + L-Leu-2-naphthylamide; Bos taurus [Orlowski 1981]
- N-dansyl-Ala-Gly-D-(4-nitro-Phe)-Gly + H2O -> ?; Rattus norvegicus [Morales-Mulia 2012]
- N-dansyl-D-Ala-Gly-p-nitrophenyl-Ala-Gly + H2O -> ?; Homo sapiens, Bos taurus [Sullivan 1989]
- N-Formyl-Met-Leu-Phe + H2O -> N-Formyl-Met + Leu-Phe; Homo sapiens [Painter 1988]
- Nalpha-benzoyl-Gly-Arg-Arg-Ala-2-naphthylamide + H2O -> Nalpha-benzoyl-Gly-Arg-Arg + Ala-2-naphthylamide; Bos taurus [Orlowski 1981]
- Nalpha-benzoyl-Gly-Arg-Arg-Leu-2-naphthylamide + H2O -> Nalpha-benzoyl-Gly-Arg-Arg + Leu-2-naphthylamide; Bos taurus [Orlowski 1981]
- Nalpha-benzoyl-Gly-Arg-Arg-Phe-2-naphthylamide + H2O -> Nalpha-benzoyl-Gly-Arg-Arg + Phe-2-naphthylamide; Bos taurus [Orlowski 1981]
- Nalpha-benzoyl-Gly-Arg-Leu-2-naphthylamide + H2O -> Nalpha-benzoyl-Gly-Arg + Leu-2-naphthylamide; Bos taurus [Orlowski 1981]
- Nalpha-benzoyl-Gly-Gly-Arg-Leu-2-naphthylamide + H2O -> Nalpha-benzoyl-Gly-Gly-Arg + Leu-2-naphthylamide; Bos taurus [Orlowski 1981]
- Nalpha-benzoyl-Gly-Lys-Arg-Arg-Leu-2-naphthylamide + H2O -> Nalpha-benzoyl-Gly-Lys-Arg-Arg + Leu-2-naphthylamide; Bos taurus [Orlowski 1981]
- Nalpha-benzoyl-Gly-Lys-Lys-Arg-Arg-Leu-2-naphthylamide + H2O -> Nalpha-benzoyl-Gly-Lys-Lys-Arg-Arg + Leu-2-naphthylamide; Bos taurus [Orlowski 1981]
- Neurokinin A + H2O -> ?; Homo sapiens [Webster 2014]
- neurokinin B + H2O -> ?; Homo sapiens, Rattus norvegicus, Oryctolagus cuniculus [Erdös 1989, Webster 2014]
- neurotensin + H2O -> ?; Homo sapiens, Rattus norvegicus, Sus scrofa, Oryctolagus cuniculus [Erdös 1989, Welches 1993, Webster 2014]
- neurotensin + H2O -> ? (cleaves at Pro10-Tyr11 and Tyr11-Ile12); Homo sapiens [Skidgel 2004]
- nociceptin + H2O -> ?; Homo sapiens [Webster 2014]
- oxytocin + H2O -> ?; Rattus norvegicus, Homo sapiens, Oryctolagus cuniculus [Stephenson 1988, Erdös 1989]
- pBNP-26 + H2O -> ? (cleaved at several sites); Canis lupus familiaris [Vogt-Schaden 1989]
- physalaemin + H2O -> ?; Homo sapiens, Rattus norvegicus, Sus scrofa, Oryctolagus cuniculus [Erdös 1989, Kenny 1985]
- pyroglutamyl-Leu-Asn-Phe-Thr-Pro-Asn-Trp-Gly-Thr-NH2 + H2O -> pyroglutamyl-Leu-Asn + Phe-Thr-Pro-ASn-Trp-Gly-Thr-NH2; Sus scrofa, Schistocerca gregaria, Ascaris suum [Isaac 1988, Sajid 1995]
- Secretin + H2O -> ?; Homo sapiens [Hupe-Sodmann 1995]
- somatostatin 14 + H2O -> ?; Homo sapiens [Webster 2014]
- somatostatin 28 + H2O -> ?; Homo sapiens [Webster 2014]
- striatal natriuretic factor + H2O -> ?; Rattus norvegicus [Danilewicz 1989]
- Substance P + H2O -> ?; Rattus norvegicus, Sus scrofa, Lactococcus lactis, Homo sapiens [Stephenson 1988, Kenny 1985, Matsas 1984a, Lian 1996, Welches 1993, Webster 2014]
- Substance P + H2O -> ? (85.8% degradation); Drosophila melanogaster [Meyer 2009]
- Substance P + H2O -> ? (cleaves at Gln6-Phe7, Phe7-Phe8, and Gly9-Leu10); Homo sapiens [Skidgel 2004]
- succinyl-Ala-Ala-Phe-4-methylcoumarin 7-amide + H2O -> succinyl-Ala-Ala + Phe-4-methylcoumarin 7-amide; Mus musculus, Homo sapiens, Rattus norvegicus [Spillantini 1990, Pardossi-Piquard 2006, Ayoub 2006]
- succinyl-Ala-Ala-Phe-7-amido-4-methylcoumarin + H2O -> ?; Homo sapiens, Mus musculus [Rice 2004, Li 2010]
- succinyl-Ala-Ala-Phe-7-amido-4-methylcoumarin + H2O -> succinyl-Ala-Ala-Phe + 7-amino-4-methylcoumarin; Rattus norvegicus, Rattus norvegicus Wistar-Hannover [de Oliveira 2018]
- succinyl-Ala-Ala-Phe-p-nitroanilide + H2O -> ?; Homo sapiens [Kajiyama 2005]
- succinyl-Arg-Arg-Leu-2-naphthylamide + H2O -> succinyl-Arg-Arg + Leu-2-naphthylamide; Bos taurus [Orlowski 1981]
- succinyl-Arg-Pro-Phe-His-Leu-Leu-Val-Tyr-7-amido-4-methylcoumarin + H2O -> ?; Lactococcus lactis [Lian 1996]
- sulfated cholecystokinin octapeptide + H2O -> ?; Homo sapiens [Pauwels 1989]
- tachykinin + H2O -> ? (27.8% degradation); Drosophila melanogaster [Meyer 2009]
- Tyr-D-Ala-Gly-Phe-Leu + H2O -> Tyr-D-Ala-Gly + Phe-Leu; Sus scrofa [Matsas 1983]
- Tyr-D-Ala-Gly-Phe-Met + H2O -> Tyr-D-Ala-Gly + Phe-Met; Sus scrofa, Rattus norvegicus [Kenny 1985, Malfroy 1982]
- Tyr-D-Ala-Gly-Phe-Met-NH2 + H2O -> Tyr-D-Ala-Gly + Phe-Met-NH2; Sus scrofa, Mus musculus, Rattus norvegicus [Kenny 1985, Malfroy 1982]
- Tyr-Gly-Gly-Phe-Met + H2O -> Tyr-Gly-Gly + Phe-Met (i.e. methionine enkephalin); Sus scrofa, Rattus norvegicus, Homo sapiens, Bos taurus [Kenny 1985, Turner 1985, Malfroy 1982, Welches 1993]
- Vasoactive intestinal peptide + H2O -> ?; Lactococcus lactis [Lian 1996]
- Z-Ala-Ala-Leu-4-nitroanilide + H2O -> Z-Ala-Ala-Leu + 4-nitroaniline; Homo sapiens [Sato 2012]

Metals and ions:
- Pb2+ slightly modifies the recombinant enzyme conformation, but does not affect the enzyme activity; Homo sapiens [Chin-Chan 2015]
- metallo-endopeptidase; Homo sapiens, Rattus norvegicus, Mus musculus [Morisaki 2013]
- metalloproteinase; Mus musculus [Malfroy 1982]
- Cu2+ (enzymatic activity is decreased in a dose-and time-dependent manner); Mus musculus [Li 2010]
- Zinc; Sus scrofa, Homo sapiens [Erdös 1989, Turner 1985, Spillantini 1990]
- Zinc (cofactor); Homo sapiens, Rattus norvegicus, Oryctolagus cuniculus [Erdös 1989]
- Zinc (kidney enzyme contains 1 Zn atom per subunit); Sus scrofa [Fulcher 1983]
- Zinc (zinc-containing metalloenzyme); Rattus norvegicus, Oryctolagus cuniculus [Malfroy 1987b, Fournie-Zaluski 1992, Spillantini 1990]
- Zn2+ (a catalytic Zn2+ ion); Homo sapiens [Poras 2017]
- Zn2+ (a transmembrane zinc metallopeptidase); Homo sapiens [Webster 2014]
- Zn2+ (a zinc metalloprotease); Homo sapiens [Pope 2014]
- Zn2+ (metalloprotease); Homo sapiens [Park 2013]
- Zn2+ (neprilysin is a transmembrane M13 zinc metalloprotease. The zinc ion is coordinated by conserved residues H583 and H587and additional coordination is provided by E646. The third conserved residue, E584, is involved in the catalytic mechanism and adopts a position above the zinc ion completing coordination sphere); Homo sapiens [Moss 2018]
- Zn2+ (neprilysin is a zinc metalloendopeptidase); Rattus norvegicus, Homo sapiens, Mus musculus [Marr 2014]
- Zn2+ (neprilysin is a zinc-dependent type II integral membrane peptidase); Homo sapiens [Schiering 2016]

Activators (+):
- both staurosporine-stimulated caspase-3 activation, p53 and neprilysin expression and activity are not affected by over-expression or depletion of presenilin complex component TMP21; Homo sapiens [Dolcini 2008]
- androgen (androgens positively regulate neural expression of neprilysin in adult male rats); Rattus norvegicus [Yao 2008]
- dihydrotestosterone (induces a time-dependent increase in neprilysin expression. Dihydrotestosterone also significantly decreases levels of amyloid beta in androgen receptor-expressing cells transfected with amyloid precursor protein, but does not affect levels of either full-length or non-amyloidogenic, soluble amyloid precursor protein. The dihydrotestosterone-induced decrease of amyloid beta is blocked by pharmacological inhibition of neprilysin. The dihydrotestosterone-mediated increase in neprilysin expression and decrease in amyloid beta levels are not observed in rat pheochromocytoma cell 12 lacking androgen receptor and blocked in androgen receptor-expressing cells by the antagonists, cyproterone acetate and flutamide); Rattus norvegicus [Yao 2008]
- estrogen (estrogen stimulates degradation of beta-amyloid peptide by up-regulating neprilysin); Homo sapiens [Liang 2010]
- minocycline (minocycline abrogates the amyloid beta(25-35)-induced decrease of somatostatin-like immunoreactive content, somatostatin mRNA levels, phosphorylated-cAMP-response element binding protein CREB content and neprilysin levels. Minocycline alone enhances these targets); Rattus norvegicus [Burgos-Ramos 2009]

Inhibitors (-):
- application of aldosterone, atrial natriuretic peptide, asymmetric dimethylarginine, and angiotensin peptides fail to cause down-regulation of renal neprilysin expression in vitro; Sus scrofa [Bukowska 2008]
- both staurosporine-stimulated caspase-3 activation, p53 and neprilysin expression and activity are not affected by over-expression or depletion of presenilin complex component TMP21; Homo sapiens [Dolcini 2008]
- desing of neprilysin inhibitors containing an alpha-mercaptoketone HSC(R1R2)CO group, as zinc ligand, substituted alpha-mercaptoketones are specific neprilysin inhibitors, optimization of the enzyme-inhibitor interactions within the S1 subsite, overview. Role of the size of the inhibitor which interacts with the S1, S1', or S2' domain of the enzyme and the nature of the substituents R1, and R2 of the mercaptoketone group in inhibitor potency. Introduction of a cyclohexyl chain in R1, R2 position and a (3-thiophen)benzyl group in position R3 yields to the most potent inhibitor of this series with a Ki value; Homo sapiens [Poras 2017]
- molecular docking studies, overview. For substrate and inhibitor binding, Arg664 and Zn697 are identified as the most conserved residues; Homo sapiens [Ul-Haq 2016]
- no inhibition by 4-(2-butylbenzyl)-5-(4-hydroxybenzyl)-1-[1-(2-[[6-(4-hydroxybenzyl)-2,3-dioxopiperazin-1-yl]methyl]pyrrolidin-1-yl)-3-(naphthalen-2-yl)propan-2-yl]piperazine-2,3-dione and 4-(cyclopentylmethyl)-5-(4-hydroxybenzyl)-1-[1-(2-[[6-(4-hydroxybenzyl)-2,3-dioxopiperazin-1-yl]methyl]pyrrolidin-1-yl)-3-(naphthalen-2-yl)propan-2-yl]piperazine-2,3-dione; Homo sapiens [Kuruppu 2014]
- proteins derived from the Tat protein of HIV; Homo sapiens [Daily 2006]
- structure-activity relationship studies. No or poor inhibition by 4-(2-aminoethyl)benzylsulfonyl fluoride (AEBSF), and Nalpha-tosyl-l-lysyl chloromethylketone (TLCK), and iodoacetamide; Homo sapiens [McKinnie 2016]
- (2(R,S)-2-sulfanyl-2-benzyl)acetyl-Ala-Pro; Homo sapiens [Zaheer-ul-Haq 2009]
- (2(R,S)-2-sulfanyl-2-benzyl)acetyl-Leu-Tyr; Homo sapiens [Zaheer-ul-Haq 2009]
- (2(R,S)-2-sulfanyl-2-benzyl)acetyl-Phe-Ala; Homo sapiens [Zaheer-ul-Haq 2009]
- (2(R,S)-2-sulfanyl-2-benzyl)acetyl-Phe-Tyr; Homo sapiens [Zaheer-ul-Haq 2009]
- (2(R,S)-2-sulfanyl-2-isopropyl)acetyl-Ile-Tyr; Homo sapiens [Zaheer-ul-Haq 2009]
- (2R)-2-([1-[(5-ethyl-1,3,4-thiadiazol-2-yl)carbamoyl]cyclopentyl]methyl)pentanoic acid; Canis lupus familiaris [Pryde 2007]
- (2R)-2-(biphenyl-4-ylmethyl)-6-[4-[cyclohexyl(sulfanyl)methyl]phenyl]-4-oxo-5-sulfanylhexanoic acid; Homo sapiens [Poras 2017]
- (2R)-2-[(1-[[(1S)-1-carboxy-2-(3-phenyl-1,2,4-oxadiazol-5-yl)ethyl]carbamoyl]cyclopentyl)methyl]-5-oxopentanoic acid; Homo sapiens [Glossop 2011]
- (2R)-2-[(1-[[(1S)-1-carboxy-2-(4-ethyl-1,3-oxazol-2-yl)ethyl]carbamoyl]cyclopentyl)methyl]pentanoic acid; Homo sapiens [Glossop 2011]
- (2R)-2-[(1-[[(1S)-1-carboxy-2-(4-phenyl-1,3-oxazol-2-yl)ethyl]carbamoyl]cyclopentyl)methyl]-5-oxopentanoic acid; Homo sapiens [Glossop 2011]
- (2R)-2-[(1-[[(1S)-1-carboxy-2-(4-phenyl-1,3-oxazol-2-yl)ethyl]carbamoyl]cyclopentyl)methyl]pentanoic acid; Homo sapiens [Glossop 2011]
- (2R)-2-[(1-[[(1S)-1-carboxy-2-(5-phenyl-1,3,4-oxadiazol-2-yl)ethyl]carbamoyl]cyclopentyl)methyl]-5-oxopentanoic acid; Homo sapiens [Glossop 2011]
- (2R)-2-[(1-[[(1S)-1-carboxy-2-(5-phenyl-1,3-oxazol-2-yl)ethyl]carbamoyl]cyclopentyl)methyl]-5-oxopentanoic acid; Homo sapiens [Glossop 2011]
- (2R)-2-[(1-[[(1S)-1-carboxy-2-(5-phenyl-1,3-oxazol-2-yl)ethyl]carbamoyl]cyclopentyl)methyl]pentanoic acid; Homo sapiens [Glossop 2011]
- (2R)-2-[[1-([(1S)-1-carboxy-2-[4-(2-methylpropyl)-1,3-oxazol-2-yl]ethyl]carbamoyl)cyclopentyl]methyl]pentanoic acid; Homo sapiens [Glossop 2011]
- (2R)-2-[[1-([(1S)-1-carboxy-2-[5-(4-chlorophenyl)-1,3-oxazol-2-yl]ethyl]carbamoyl)cyclopentyl]methyl]-5-oxopentanoic acid; Homo sapiens [Glossop 2011]
- (2R)-6-[4-[cyclohexyl(sulfanyl)methyl]phenyl]-4-oxo-5-sulfanyl-2-[4-(thiophen-3-yl)benzyl]hexanoic acid; Homo sapiens [Poras 2017]
- (2S)-2-(biphenyl-4-ylmethyl)-6-[4-[cyclohexyl(sulfanyl)methyl]phenyl]-4-oxo-5-sulfanylhexanoic acid; Homo sapiens [Poras 2017]
- (2S)-2-[(1-[[2-(hydroxymethyl)-2,3-dihydro-1H-inden-2-yl]carbamoyl]cyclopentyl)methyl]-4-methoxybutanoic acid; Canis lupus familiaris [Pryde 2007]
- (2S)-2-[(1-[[3-(4-chlorophenyl)propyl]carbamoyl]cyclopentyl)methyl]-4-methoxybutanoic acid; Canis lupus familiaris [Pryde 2007]
- (2S)-2-[(1-[[3-(4-fluorophenyl)propyl]carbamoyl]cyclopentyl)methyl]-4-methoxybutanoic acid; Canis lupus familiaris [Pryde 2007]
- (2S)-2-[[(2S)-1-[[(1S)-2-(biphenyl-4-yl)-1-carboxyethyl]amino]-5-methyl-1-oxohexan-2-yl]amino]-4-phenylbutanoic acid (non-preferred name); Homo sapiens [Glossop 2011]
- (2S)-4-methoxy-2-([1-[(1-methyl-2-phenylethyl)carbamoyl]cyclopentyl]methyl)butanoic acid; Canis lupus familiaris [Pryde 2007]
- (2S)-4-methoxy-2-[(1-[[(1R,2S)-2-(4-methoxyphenyl)cyclopropyl]carbamoyl]cyclopentyl)methyl]butanoic acid; Canis lupus familiaris [Pryde 2007]
- (2S)-6-[4-[cyclohexyl(sulfanyl)methyl]phenyl]-4-oxo-5-sulfanyl-2-[4-(thiophen-3-yl)benzyl]hexanoic acid; Homo sapiens [Poras 2017]
- (S)-N-[2-(phosphonomethylamino)-3-(4-biphenylyl)-propionyl]-3-aminopropionic acid (effects of neutral endopeptidase in acute inflammation in the lung are studied using a newly developed murine model of smoke and burn injury using NEP antagonist CGS-24592. Smoke and burn-induced lung injury and inflammation in mice pretreated with CGS-24592 is exacerbated, leading to more plasma extravasation and severe airway inflammation); Mus musculus [Jacob 2009]
- 1,10-phenanthroline; Mus musculus, Schistocerca gregaria, Sus scrofa, Bos taurus [Beynon 1981, Isaac 1988, Fulcher 1983, Orlowski 1981]
- 2,3-Dimercaptopropan-1-ol (weak); Sus scrofa [Fulcher 1983]
- 2-(1-heptylcarbamoyl-cyclopentylmethyl)-4-methoxy-butyric acid tert-butyl ester; Canis lupus familiaris [Pryde 2007]
- 2-(4-bromobenzyl)-4-oxo-5-sulfanyl-6-[4-(2-sulfanylpropan-2-yl)phenyl]hexanoic acid; Homo sapiens [Poras 2017]
- 2-(4-bromobenzyl)-4-oxo-5-sulfanyl-6-[4-(3-sulfanylpentan-3-yl)phenyl]hexanoic acid; Homo sapiens [Poras 2017]
- 2-(4-bromobenzyl)-4-oxo-6-[4-[piperidin-4-yl(sulfanyl)methyl]phenyl]-5-sulfanylhexanoic acid; Homo sapiens [Poras 2017]
- 2-(4-bromobenzyl)-4-oxo-6-phenyl-5-sulfanylhexanoic acid; Homo sapiens [Poras 2017]
- 2-(4-bromobenzyl)-6-(4-bromophenyl)-4-oxo-5-sulfanylhexanoic acid; Homo sapiens [Poras 2017]
- 2-(4-bromobenzyl)-6-[4-(butan-2-yl)phenyl]-1-(morpholin-4-yl)-5-sulfanylhexane-1,4-dione; Homo sapiens [Poras 2017]
- 2-(4-bromobenzyl)-6-[4-(butan-2-yl)phenyl]-4-oxo-5-sulfanylhexanoic acid; Homo sapiens [Poras 2017]
- 2-(4-bromobenzyl)-6-[4-[2,3-dihydro-1H-inden-2-yl(sulfanyl)methyl]phenyl]-4-oxo-5-sulfanylhexanoic acid; Homo sapiens [Poras 2017]
- 2-(4-bromobenzyl)-6-[4-[cyclohexyl(sulfanyl)methyl]phenyl]-4-oxo-5-sulfanylhexanoic acid; Homo sapiens [Poras 2017]
- 2-(4-bromobenzyl)-6-[4-[cyclopentyl(sulfanyl)methyl]phenyl]-4-oxo-5-sulfanylhexanoic acid; Homo sapiens [Poras 2017]
- 2-([1-[(1,3-benzodioxol-5-ylmethyl)carbamoyl]cyclopentyl]methyl)pentanoic acid (IC50: 1500 nM); Canis lupus familiaris [Pryde 2006]
- 2-([1-[(1-benzyl-2-hydroxyethyl)carbamoyl]cyclopentyl]methyl)pentanoic acid (IC50: 384 nM); Canis lupus familiaris [Pryde 2006]
- 2-([1-[(1-benzyl-6-oxo-1,6-dihydropyridin-3-yl)carbamoyl]cyclopentyl]methyl)pentanoic acid (IC50: 313 nM); Canis lupus familiaris [Pryde 2006]
- 2-([1-[(1-ethyl-1H-1,2,3-triazol-4-yl)carbamoyl]cyclopentyl]methyl)pentanoic acid (IC50: 82 nM); Canis lupus familiaris [Pryde 2006]
- 2-([1-[(3-ethylpyridin-2-yl)carbamoyl]cyclopentyl]methyl)pentanoic acid (IC50: 1710 nM); Canis lupus familiaris [Pryde 2006]
- 2-([1-[(4-benzylpyridin-2-yl)carbamoyl]cyclopentyl]methyl)pentanoic acid (IC50: 96 nM); Canis lupus familiaris [Pryde 2006]
- 2-([1-[(4-butylpyridin-2-yl)carbamoyl]cyclopentyl]methyl)pentanoic acid (IC50: 184 nM); Canis lupus familiaris [Pryde 2006]
- 2-([1-[(4-carbamoylcyclohexyl)carbamoyl]cyclopentyl]methyl)pentanoic acid (IC50: 150 nM); Canis lupus familiaris [Pryde 2006]
- 2-([1-[(5-benzyl-1,3,4-thiadiazol-2-yl)carbamoyl]cyclopentyl]methyl)pentanoic acid (IC50: 30 nM); Canis lupus familiaris [Pryde 2006]
- 2-([1-[(5-ethyl-1,3,4-thiadiazol-2-yl)carbamoyl]cyclopentyl]methyl)-4-phenylbutanoic acid (IC50: 46 nM); Canis lupus familiaris [Pryde 2006]
- 2-([1-[(5-ethyl-1,3,4-thiadiazol-2-yl)carbamoyl]cyclopentyl]methyl)-5-methylhexanoic acid (IC50: 120 nM); Canis lupus familiaris [Pryde 2006]
- 2-([1-[(5-ethyl-1,3,4-thiadiazol-2-yl)carbamoyl]cyclopentyl]methyl)hexanoic acid (IC50: 84 nM); Canis lupus familiaris [Pryde 2006]
- 2-([1-[(5-ethyl-1,3,4-thiadiazol-2-yl)carbamoyl]cyclopentyl]methyl)pentanoic acid (IC50: 60 nM); Canis lupus familiaris [Pryde 2006]
- 2-([1-[(5-methyl-1,3,4-thiadiazol-2-yl)carbamoyl]cyclopentyl]methyl)pentanoic acid (IC50: 176 nM); Canis lupus familiaris [Pryde 2006]
- 2-([1-[(5-phenyl-1,3,4-thiadiazol-2-yl)carbamoyl]cyclopentyl]methyl)pentanoic acid (IC50: 283 nM); Canis lupus familiaris [Pryde 2006]
- 2-([1-[(6-methoxypyridazin-3-yl)carbamoyl]cyclopentyl]methyl)pentanoic acid (IC50: 374 nM); Canis lupus familiaris [Pryde 2006]
- 2-([1-[5-(1-benzyl-6-oxo-1,6-dihydropyridin-3-yl)-1,3,4-oxadiazol-2-yl]cyclopentyl]methyl)pentanoic acid (IC50: 1139 nM); Canis lupus familiaris [Pryde 2006]
- 2-(biphenyl-4-ylmethyl)-4-oxo-6-[4-[piperidin-4-yl(sulfanyl)methyl]phenyl]-5-sulfanylhexanoic acid; Homo sapiens [Poras 2017]
- 2-(biphenyl-4-ylmethyl)-6-[4-[2,3-dihydro-1H-inden-2-yl(sulfanyl)methyl]phenyl]-4-oxo-5-sulfanylhexanoic acid; Homo sapiens [Poras 2017]

References:
[Beynon 1981] Beynon, R.J.; Shannon, J.D.; Bond, J.S. Purification and characterization of a metallo-endoproteinase from mouse kidney (1981), Biochem. J., 199, 591-598.
[Stephenson 1988] Stephenson, S.L.; Kenny, A.J. The metabolism of neuropeptides. Hydrolysis of peptides by the phosphoramidon-insensitive rat kidney enzyme endopeptidase-2 and by rat microvillar membranes (1988), Biochem. J., 255, 45-51.
[Danilewicz 1989] Danilewicz, J.C.; Barclay, P.L.; Barnish, I.T.; Brown, D.; Campbell, S.F.; James, K.; Samuels, G.M.R.; Terrett, N.K.; Wythes, M.J. UK-69,578, a novel inhibitor of EC 3.4.24.11 which increases endogenous ANF levels and is natriuretic and diuretic (1989), Biochem. Biophys. Res. Commun., 164, 58-65.
[Sullivan 1989] Sullivan, J.; Johnson, A.R. Detection and analysis of neutral endopeptidase from tissues with substrate gel electrophoresis (1989), Biochem. Biophys. Res. Commun., 162, 300-307.
[Pauwels 1989] Pauwels, S.; Najdovski, T.; Dimaline, R.; Lee, C.M.; Deschodt-Lanckman, M. Degradation of human gastrin and CCK by endopeptidase 24.11: differential behaviour of the sulphated and unsulphated peptides (1989), Biochim. Biophys. Acta, 996, 82-88.
[Erdös 1989] Erdös, E.G.; Skidgel, R.A. Neutral endopeptidase 24.11 (enkephalinase) and related regulators of peptide hormones (1989), FASEB J., 3, 145-151.
[Isaac 1988] Isaac, R.E. Neuropeptide-degrading endopeptidase activity of locust (Schistocerca gregaria) synaptic membranes (1988), Biochem. J., 255, 843-847.
[Painter 1988] Painter, R.G.; Dukes, R.; Sullivan, J.; Carter, R.; Erdös, E.G.; Johnson, A.R. Function of neutral endopeptidase on the cell membrane of human neutrophils (1988), J. Biol. Chem., 263, 9456-9461.
[Sajid 1995] Sajid, M.; Isaac, R.E. Identification and properties of a neuropeptide-degrading endopeptidase (neprilysin) of Ascaris suum muscle (1995), Parasitology, 111, 599-608.
[Malfroy 1987a] Malfroy, B.; Burnier, J. New substrates for enkephalinase (neutral endopeptidase) based on fluorescence energy transfer (1987), Biochem. Biophys. Res. Commun., 143, 58-66.
[Malfroy 1987b] Malfroy, B.; Schofield, P.R.; Kuang, W.J.; Seeburg, P.H.; Mason, A.J.; Henzel, W.J. Molecular cloning and amino acid sequence of rat enkephalinase (1987), Biochem. Biophys. Res. Commun., 144, 59-66.
[Jackson 1986] Jackson, D.G.; Hersh, L.B. Reaction of neutral endopeptidase 24.11 (enkephalinase) with arginine reagents (1986), J. Biol. Chem., 261, 8649-8654.
[Vogt-Schaden 1989] Vogt-Schaden, M.; Gagelmann, M.; Hock, D.; Herbst, F.; Forssmann, W.G. Degradation of porcine brain natriuretic peptide (pBNP-26) by endoprotease-24.11 from kidney cortical membranes (1989), Biochem. Biophys. Res. Commun., 161, 1177-1183.
[Hooper 1985] Hooper, N.M.; Kenny, A.J.; Turner, A.J. The metabolism of neuropeptides. Neurokinin A (substance K) is a substrate for endopeptidase-24.11 but not for peptidyl dipeptidase A (angiotensin-converting enzyme) (1985), Biochem. J., 231, 357-361.
[Kenny 1985] Kenny, A.J.; Bowes, M.A.; Gee, N.S.; Matsas, R. Endopeptidase-24.11: a cell-surface enzyme for metabolizing regulatory peptides (1985), Biochem. Soc. Trans., 13, 293-295.
[Fournie-Zaluski 1992] Fournie-Zaluski, M.C.; Soleilhac, J.M.; Turcaud, S.; Lai-Kuen, R.; Crine, P.; Beaumont, A.; Roques, B.P. Development of [125I]RB104, a potent inhibitor of neutral endopeptidase 24.11, and its use in detecting nanogram quantities of the enzyme by inhibitor gel electrophoresis (1992), Proc. Natl. Acad. Sci. USA, 89, 6388-6392.
[Turner 1985] Turner, A.J.; Matsas, R.; Kenny, A.J. Endopeptidase-24.11 and neuropeptide metabolism (1985), Biochem. Soc. Trans., 13, 39-42.
[Matsas 1984a] Matsas, R.; Kenny, A.J.; Turner, A.J. The metabolism of neuropeptides. The hydrolysis of peptides, including enkephalins, tachykinins and their analogues, by endopeptidase-24.11 (1984), Biochem. J., 223, 433-440.
[Fulcher 1983] Fulcher, I.S.; Kenny, A.J. Proteins of the kidney microvillar membrane. The amphipathic forms of endopeptidase purified from pig kidneys (1983), Biochem. J., 211, 743-753.
[Matsas 1983] Matsas, R.; Fulcher, I.S.; Kenny, A.J.; Turner, A.J. Substance P and [Leu]enkephalin are hydrolyzed by an enzyme in pig caudate synaptic membranes that is identical with the endopeptidase of kidney microvilli (1983), Proc. Natl. Acad. Sci. USA, 80, 3111-3115.
[Lian 1996] Lian, W.; Wu, D.; Konings, W.N.; Mierau, I.; Hersh, L.B. Heterologous expression and characterization of recombinant Lactococcus lactis neutral endopeptidase (neprilysin) (1996), Arch. Biochem. Biophys., 333, 121-126.
[Malfroy 1982] Malfroy, B.; Schwartz, J.C. Properties of enkephalinase from rat kidney: comparison of dipeptidyl-carboxypeptidase and endopeptidase activities (1982), Biochem. Biophys. Res. Commun., 106, 276-285.
[Orlowski 1981] Orlowski, M.; Wilk, S. Purification and specificity of a membrane-bound metalloendopeptidase from bovine pituitaries (1981), Biochemistry, 20, 4942-4950.
[Welches 1993] Welches, W.R.; Broshihan, K.B.; Ferrario, C.M. A comparison of the properties and enzymatic activities of three angiotensin processing enzymes: angiotensin converting enzyme, prolyl endopeptidase and neutral endopeptidase 24.11 (1993), Life Sci., 52, 1461-1480.
[Spillantini 1990] Spillantini, M.G.; Sicuteri, F.; Salmon, S.; Malfroy, B. Characterization of endopeptidase 3.4.24.11 ( enkephalinase ) activity in human plasma and cerebrospinal fluid (1990), Biochem. Pharmacol., 39, 1353-1356.
[Hupe-Sodmann 1995] Hupe-Sodmann, K.; McGregor, G.P.; Bridenbaugh, R.; Goke, R.; Goke, B.; Thole, H.; Zimmermann, B.; Voigt, K. Characterisation of the processing by human neutral endopeptidase 24.11 of GLP-1(7-36) amide and comparison of the substrate specificity of the enzyme for other glucagon-like peptides (1995), Regul. Pept., 58, 149-156.
[Trebbien 2004] Trebbien, R.; Klarskov, L.; Olesen, M.; Holst, J.J.; Carr, R.D.; Deacon, C.F. Neutral endopeptidase 24.11 is important for the degradation of both endogenous and exogenous glucagon in anesthetized pigs (2004), Am. J. Physiol. Endocrinol. Metab., 287, E431-E438.
[Rice 2004] Rice, G.I.; Thomas, D.A.; Grant, P.J.; Turner, A.J.; Hooper, N.M. Evaluation of angiotensin-converting enzyme (ACE), its homologue ACE2 and neprilysin in angiotensin peptide metabolism (2004), Biochem. J., 383, 45-51.
[Kajiyama 2005] Kajiyama, H.; Shibata, K.; Terauchi, M.; Morita, T.; Ino, K.; Mizutani, S.; Kikkawa, F. Neutral endopeptidase 24.11/CD10 suppresses progressive potential in ovarian carcinoma in vitro and in vivo (2005), Clin. Cancer Res., 11, 1798-1808.
[Pryde 2006] Pryde, D.C.; Maw, G.N.; Planken, S.; Platts, M.Y.; Sanderson, V.; Corless, M.; Stobie, A.; Barber, C.G.; Russell, R.; Foster, L.; Barker, L.; Wayman, C.; Van Der Graaf, P.; Stacey, P.; Morren, D.; Kohl, C.; Beaumont, K.; Coggon, S.; Tute, M. Novel selective inhibitors of neutral endopeptidase for the treatment of female sexual arousal disorder. Synthesis and activity of functionalized glutaramides (2006), J. Med. Chem., 49, 4409-4424.
[Pardossi-Piquard 2006] Pardossi-Piquard, R.; Dunys, J.; Yu, G.; St.George-Hyslop, P.; Alves da Costa, C.; Checler, F. Neprilysin activity and expression are controlled by nicastrin (2006), J. Neurochem., 97, 1052-1056.
[Ayoub 2006] Ayoub, S.; Melzig, M.F. Induction of neutral endopeptidase (NEP) activity of SK-N-SH cells by natural compounds from green tea (2006), J. Pharm. Pharmacol., 58, 495-501.
[Skidgel 2004] Skidgel, R.A.; Erdoes, E.G. Angiotensin converting enzyme (ACE) and neprilysin hydrolyze neuropeptides: a brief history, the beginning and follow-ups to early studies (2004), Peptides, 25, 521-525.
[de Gortari 2007] de Gortari, P.; Vargas, M.A.; Martinez, A.; Garcia-Vazquez, A.I.; Uribe, R.M.; Chavez-Gutierrez, L.; Magdaleno, V.; Boileau, G.; Charli, J.L.; Joseph-Bravo, P. Stage-specific modulation of neprilysin and aminopeptidase N in the limbic system during kindling progression (2007), J. Mol. Neurosci., 33, 252-261.
[Pryde 2007] Pryde, D.C.; Cook, A.S.; Burring, D.J.; Jones, L.H.; Foll, S.; Platts, M.Y.; Sanderson, V.; Corless, M.; Stobie, A.;Middleton, D.S.; Foster, L.; Barker, L.; Van Der Graaf, P.; Stacey, P.; Kohl, C.; Coggon, S.; Beaumont, K. Novel selective inhibitors of neutral endopeptidase for the treatment of female sexual arousal disorder (2007), Bioorg. Med. Chem., 15, 142-159.
[Daily 2006] Daily, A.; Nath, A.; Hersh, L.B. Tat peptides inhibit neprilysin (2006), J. NeuroVirol., 12, 153-160.
[Dolcini 2008] Dolcini, V.; Dunys, J.; Sevalle, J.; Chen, F.; Guillot-Sestier, M.V.; St George-Hyslop, P.; Fraser, P.E.; Checler, F. TMP21 regulates Abeta production but does not affect caspase-3, p53, and neprilysin (2008), Biochem. Biophys. Res. Commun., 371, 69-74.
[Bukowska 2008] Bukowska, A.; Lendeckel, U.; Krohn, A.; Keilhoff, G.; ten Have, S.; Neumann, K.H.; Goette, A. Atrial fibrillation down-regulates renal neutral endopeptidase expression and induces profibrotic pathways in the kidney (2008), Europace, 10, 1212-1217.
[Yao 2008] Yao, M.; Nguyen, T.V.; Rosario, E.R.; Ramsden, M.; Pike, C.J. Androgens regulate neprilysin expression: role in reducing beta-amyloid levels (2008), J. Neurochem., 105, 2477-2488.
[Burgos-Ramos 2009] Burgos-Ramos, E.; Puebla-Jimenez, L.; Arilla-Ferreiro, E. Minocycline prevents Abeta(25-35)-induced reduction of somatostatin and neprilysin content in rat temporal cortex (2009), Life Sci., 84, 205-210.
[Zaheer-ul-Haq 2009] Zaheer-ul-Haq, M.S.; Iqbal, S. Receptor-based 3D-QSAR study for recognizing true binding mode of mercaptoacyldipeptides at the active site of neutral endopeptidase (2009), Med. Chem., 5, 50-65.
[Liang 2010] Liang, K.; Yang, L.; Yin, C.; Xiao, Z.; Zhang, J.; Liu, Y.; Huang, J. Estrogen stimulates degradation of beta-amyloid peptide by up-regulating neprilysin (2010), J. Biol. Chem., 285, 935-942.
[Meyer 2009] Meyer, H.; Panz, M.; Zmojdzian, M.; Jagla, K.; Paululat, A. Neprilysin 4, a novel endopeptidase from Drosophila melanogaster, displays distinct substrate specificities and exceptional solubility states (2009), J. Exp. Biol., 212, 3673-3683.
[Jacob 2009] Jacob, S.; Deyo, D.J.; Cox, R.A.; Traber, D.L.; Herndon, D.N.; Hawkins, H.K. Mechanisms of toxic smoke inhalation and burn injury: role of neutral endopeptidase and vascular leakage in mice (2009), Toxicol. Mech. Methods, 19, 191-196.
[Glossop 2011] Glossop, M.S.; Bazin, R.J.; Dack, K.N.; Fox, D.N.; MacDonald, G.A.; Mills, M.; Owen, D.R.; Phillips, C.; Reeves, K.A.; Ringer, T.J.; Strang, R.S.; Watson, C.A. Synthesis and evaluation of heteroarylalanine diacids as potent and selective neutral endopeptidase inhibitors (2011), Bioorg. Med. Chem. Lett., 21, 3404-3406.
[Li 2010] Li, M.; Sun, M.; Liu, Y.; Yu, J.; Yang, H.; Fan, D.; Chui, D. Copper downregulates neprilysin activity through modulation of neprilysin degradation (2010), J. Alzheimers Dis., 19, 161-169.
[Morales-Mulia 2012] Morales-Mulia, M.; de Gortari, P.; Amaya, M.I.; Mendez, M. Activity and expression of enkephalinase and aminopeptidase N in regions of the mesocorticolimbic system are selectively modified by acute ethanol administration (2012), J. Mol. Neurosci., 46, 58-67.
[Kuruppu 2014] Kuruppu, S.; Rajapakse, N.W.; Minond, D.; Smith, A.I. Production of soluble neprilysin by endothelial cells (2014), Biochem. Biophys. Res. Commun., 446, 423-427.
[Park 2013] Park, M.H.; Lee, J.K.; Choi, S.; Ahn, J.; Jin, H.K.; Park, J.S.; Bae, J.S. Recombinant soluble neprilysin reduces amyloid-beta accumulation and improves memory impairment in Alzheimers disease mice (2013), Brain Res., 1529, 113-124.
[Marr 2014] Marr, R.A.; Hafez, D.M. Amyloid-beta and Alzheimers disease: the role of neprilysin-2 in amyloid-beta clearance (2014), Front. Aging Neurosci., 6, 187.
[Pope 2014] Pope, D.; Madura, J.D.; Cascio, M. beta-Amyloid and neprilysin computational studies identify critical residues implicated in binding specificity (2014), J. Chem. Inf. Model., 54, 1157-1165.
[Sato 2012] Sato, K.; Tanabe, C.; Yonemura, Y.; Watahiki, H.; Zhao, Y.; Yagishita, S.; Ebina, M.; Suo, S.; Futai, E.; Murata, M.; Ishiura, S. Localization of mature neprilysin in lipid rafts (2012), J. Neurosci. Res., 90, 870-877.
[Sexton 2012] Sexton, T.; Hitchcook, L.J.; Rodgers, D.W.; Bradley, L.H.; Hersh, L.B. Active site mutations change the cleavage specificity of neprilysin (2012), PLoS ONE, 7, e32343.
[Morisaki 2013] Morisaki, N.; Ohuchi, A.; Moriwaki, S. The role of neprilysin in regulating the hair cycle (2013), PLoS ONE, 8, e55947.
[Webster 2014] Webster, C.I.; Burrell, M.; Olsson, L.L.; Fowler, S.B.; Digby, S.; Sandercock, A.; Snijder, A.; Tebbe, J.; Haupts, U.; Grudzinska, J.; Jermutus, L.; Andersson, C. Engineering neprilysin activity and specificity to create a novel therapeutic for Alzheimers disease (2014), PLoS ONE, 9, e104001.
[Chin-Chan 2015] Chin-Chan, M.; Segovia, J.; Quintanar, L.; Arcos-Lopez, T.; Hersh, L.B.; Chow, K.M.; Rodgers, D.W.; Quintanilla-Vega, B. Mercury reduces the enzymatic activity of neprilysin in differentiated SH-SY5Y cells (2015), Toxicol. Sci., 145, 128-137.
[Poras 2017] Poras, H.; Patouret, R.; Leiris, S.; Ouimet, T.; Fournie-Zaluski, M.C.; Roques, B.P. Substituted alpha-mercaptoketones, new types of specific neprilysin inhibitors (2017), Bioorg. Med. Chem. Lett., 27, 3883-3890 .
[McKinnie 2016] McKinnie, S.M.; Fischer, C.; Tran, K.M.; Wang, W.; Mosquera, F.; Oudit, G.Y.; Vederas, J.C. The metalloprotease neprilysin degrades and inactivates apelin peptides (2016), ChemBioChem, 17, 1495-1498 .
[Moss 2018] Moss, S.; Subramanian, V.; Acharya, K.R. High resolution crystal structure of substrate-free human neprilysin (2018), J. Struct. Biol., 204, 19-25 .
[Ul-Haq 2016] Ul-Haq, Z.; Usmani, S.; Iqbal, S.; Zia, S.R. In silico based investigation of dynamic variations in neprilysin (NEP and NEP2) proteins for extracting the point of specificity (2016), Mol. Biosyst., 12, 1024-1036 .
[de Oliveira 2018] de Oliveira, R.W.; Julian, G.S.; Perry, J.C.; Tufik, S.; Chagas, J.R. Chronic intermittent hypoxia induces changes on the expression and activity of neprilysin (EC 3.4.24.11) in the brain of rats (2018), Neurosci. Lett., 678, 43-47 .
[Becker 2018] Becker, M.; Moore, A.; Naughton, M.; Boland, B.; Siems, W.E.; Walther, T. Neprilysin degrades murine amyloid-beta (Abeta) more efficiently than human Abeta further implication for species-specific amyloid accumulation (2018), Neurosci. Lett., 686, 74-79 .
[Burrell 2016] Burrell, M.; Henderson, S.J.; Ravnefjord, A.; Schweikart, F.; Fowler, S.B.; Witt, S.; Hansson, K.M.; Webster, C.I. Neprilysin inhibits coagulation through proteolytic inactivation of fibrinogen (2016), PLoS ONE, 11, e0158114 .
[Schiering 2016] Schiering, N.; DArcy, A.; Villard, F.; Ramage, P.; Logel, C.; Cumin, F.; Ksander, G.M.; Wiesmann, C.; Karki, R.G.; Mogi, M. Structure of neprilysin in complex with the active metabolite of sacubitril (2016), Sci. Rep., 6, 27909 .